Lipoprotein biosynthesis (diacylglyceryl transfer) in Neisseria meningitidis serogroup C / serotype 2a (strain ATCC 700532 / DSM 15464 / FAM18)

Class: Protein modification

Member: Phosphatidylglycerol--prolipoprotein diacylglyceryl transferase, gene lgt (NMC1036), UniProt A1KTV8, EC 2.5.1.145
  L-cysteinyl-[prolipoprotein] + a 1,2-diacyl-sn-glycero-3-phospho-(1'-sn-glycerol) = an S-1,2-diacyl-sn-glyceryl-L-cysteinyl-[prolipoprotein] + sn-glycerol 1-phosphate + H(+) [RHEA:56712]
  Location: Cell inner membrane; Multi-pass membrane protein
  Evidence for the pathway: by sequence model
